4-O-beta-D-mannopyranosyl-D-glucopyranose:phosphate alpha-D-mannosyltransferase
KEGG reaction R09943

Equation
4-O-beta-D-Mannopyranosyl-D-glucopyranose + Orthophosphate <=> D-Glucose + D-Mannose 1-phosphate

Compounds
Orthophosphate (C00009, H3PO4)
D-Glucose (C00031, C6H12O6)
D-Mannose 1-phosphate (C00636, C6H13O9P)
4-O-beta-D-Mannopyranosyl-D-glucopyranose (C20236, C12H22O11)

Substrate-product pairs
D-Glucose / 4-O-beta-D-Mannopyranosyl-D-glucopyranose (RC00049)

Enzymes
4-O-beta-D-mannosyl-D-glucose phosphorylase (EC 2.4.1.281)

Orthologs
4-O-beta-D-mannosyl-D-glucose phosphorylase (mgp, K16212)

Cross-references
RHEA: 32534
